PGM2 (Homo sapiens): relations recorded in Recon X
These relations were computed from reaction records, so a cited paper may support only one of the underlying steps.

PGM2 catalyses a step that follows the step catalysed by AACS [PMID 7061426, 7150652, 8717435, 16906315]; ACO1 [PMID 4829444, 7061426, 7150652, 8717435, 16906315]; ACO2 [PMID 4829444, 7061426, 7150652, 8717435, 16906315]; ACSL1 [PMID 4829444, 7061426, 7150652, 8717435, 16906315]; ACSL3 [PMID 4829444, 7061426, 7150652, 8717435, 16906315]; ACSL4 [PMID 4829444, 7061426, 7150652, 8717435, 16906315]; ACSL5 [PMID 4829444, 7061426, 7150652, 8717435, 16906315]; CTH [PMID 8549746, 9451026, 10025667]; ENPP1 [PMID 4829444]; ENPP2 [PMID 4829444]; G6PD [PMID 4829444]; GPI [PMID 2241164, 4829444, 8530082, 19064002]; HK1 [PMID 1637300, 2533352, 4829444]; HK2 [PMID 2177945, 2533352, 4829444, 21177945]; HK3 [PMID 2533352, 4829444, 21072205]; HKDC1 [PMID 2533352, 4829444]; MPI; NUDT5 [PMID 4829444, 10567213, 10722730, 12717453]; OTC [PMID 7061426, 7150652, 8717435, 16906315]; PYGB [PMID 2533352, 3346228, 4829444]; PYGL [PMID 2533352, 3346228, 4829444, 9536091]; PYGM [PMID 2533352, 3346228, 3466902, 4829444]; SLC27A2 [PMID 4829444, 7061426, 7150652, 8717435, 16906315]; UGP2 [PMID 4829444, 9119383].
PGM2 catalyses a step that precedes the step catalysed by CTH [PMID 8549746, 9451026, 10025667]; G6PD [PMID 2533352, 4382012, 4829444, 8119488, 13575411]; GPI [PMID 2241164, 4829444, 8530082, 19064002]; ISYNA1 [PMID 2533352, 4829444, 12941308, 15024000]; MPI; NANS [PMID 10749855]; UGP2 [PMID 2533352, 4829444, 8631325, 9119383].
PGM2 controls consumption of D-glucopyranose 6-phosphate(2-) [PMID 4829444]; D-mannose 1-phosphate; D-mannose 6-phosphate; alpha-D-glucose 1-phosphate(2-) [PMID 2533352, 4829444].
PGM2 controls production of D-glucopyranose 6-phosphate(2-) [PMID 4829444]; D-mannose 1-phosphate; D-mannose 6-phosphate; alpha-D-glucose 1-phosphate(2-) [PMID 2533352, 4829444].